MNXR146858: ADP aminohydrolase

Reaction: IDP (MNXM1104559) + NH4(+) (MNXM729302) = H(+) (MNXM1) + ADP (MNXM40333) + H2O (WATER)
Mass and charge balanced.
Compounds:
- IDP (MNXM1104559; chebi:58280), C10H11N4O11P2, charge -3, SMILES O=C1NC=NC2=C1N=CN2[C@@H]1O[C@H](COP(=O)([O-])OP(=O)([O-])[O-])[C@@H](O)[C@H]1O
- NH4(+) (MNXM729302; chebi:28938), H4N, charge 1, SMILES [H][N+]([H])([H])[H]
- H(+) (MNXM1; mnx:PROTON), H, charge 1, SMILES [H+]
- ADP (MNXM40333; chebi:456216), C10H12N5O10P2, charge -3, SMILES NC1=NC=NC2=C1N=CN2[C@@H]1O[C@H](COP(=O)([O-])OP(=O)([O-])[O-])[C@@H](O)[C@H]1O
- H2O (WATER; mnx:WATER), H2O, charge 0, SMILES [H]O[H]
EC numbers: 3.5.4.17 (adenosine-phosphate deaminase); 3.5.4.7 (ADP deaminase)

The same reaction in each source database:
- KEGG R00123 (ADP aminohydrolase): ADP + H2O <=> IDP + Ammonia
- MetaCyc ADP-DEAMINASE-RXN: ADP + H2O + H+ = IDP + ammonium
- Rhea 12741: ADP + H2O + H(+) = IDP + NH4(+)
- ModelSEED rxn00093 (ADP aminohydrolase; ADP deaminase; R00123; adenosine diphosphate deaminase; adenosinepyrophosphate deaminase): H2O + ADP + H+ = NH3 + IDP
- ModelSEED rxn43829: H2O + ADP + H+ = IDP + NH4+
